TINAGL1
Organism: Homo sapiens
Identifier: Q9GZM7
Protein name: Tubulointerstitial nephritis antigen-like

Regulation collected from pathway and interaction resources:
1. AR (Androgen receptor) regulates transcription of TINAGL1 [HTRIdb; PMID 20610535]
2. Binding partners, no direction known: LMO4 [HPRD, SPIKE; PMID 15231748]; MDFI [HPRD, SPIKE; PMID 16189514, 17145710]; MED31 [HPRD, SPIKE; PMID 16169070, 17145710]; SMAD9 [HPRD, SPIKE; PMID 15231748, 16189514]; TRIP13 [HuRI, IntAct; PMID 25416956, 32296183]; UTP14A [HPRD, SPIKE; PMID 16169070]

Intercellular roles and location: ecm, extracellular, intracellular, secreted